Phosphatidylethanolamine biosynthesis in Salinibacter ruber (strain DSM 13855 / M31)

Class: Phospholipid metabolism

Sub-pathway: phosphatidylethanolamine from CDP-diacylglycerol
Step 2 of 2: Phosphatidylserine decarboxylase proenzyme, gene psd (SRU_0961), UniProt Q2S3Y8, EC 4.1.1.65
  a 1,2-diacyl-sn-glycero-3-phospho-L-serine + H(+) = a 1,2-diacyl-sn-glycero-3-phosphoethanolamine + CO2 [RHEA:20828]
  Cofactors: pyruvate
  Location: Cell membrane; Peripheral membrane protein
  Evidence for the pathway: by sequence model
